EC 2.7.1.59: N-acetylglucosamine kinase (BRENDA) (part 2 of 2)
Reaction: ATP + N-acetyl-D-glucosamine = ADP + N-acetyl-D-glucosamine 6-phosphate

Cao, C.; Guan, G.; Du, H.; Tao, L.; Huang, G. Role of the N-acetylglucosamine kinase (Hxk1) in the regulation of white-gray-opaque tristable phenotypic transitions in C. albicans (2016), Fungal Genet. Biol., 92, 26-32.
Organisms: Candida albicans
Function: physiological function (the enzyme regulates white-gray-opaque transitions in Candida albicans)
Names used: GlcNAc kinase; Hxk1; N-acetylglucosamine kinase

Lee, H.; Cho, S.J.; Moon, I.S. The non-canonical effect of N-acetyl-D-glucosamine kinase on the formation of neuronal dendrites (2014), Mol. Cells, 37, 248-256.
Organisms: Rattus norvegicus
Natural substrates and products: ATP + N-acetyl-D-glucosamine -> ADP + N-acetyl-D-glucosamine 6-phosphate
Function: malfunction (enzyme knockdown results in dendrite degeneration); physiological function (the upregulation of dendritic complexity is a non-canonical function of the enzyme)
Localisation: nucleoplasm
Source tissue: astrocyte (low expression); glial cell; hippocampus; neuron (high expression); oligodendrocyte (low expression)
Subunits: x * 37000, SDS-PAGE
Molecular weight: 37000 Da (x * 37000, SDS-PAGE)
Names used: GlcNAc kinase; N-acetylglucosamine kinase; NagK

Lee, H.; Dutta, S.; Moon, I.S. Upregulation of dendritic arborization by N-acetyl-D-glucosamine kinase is not dependent on its kinase activity (2014), Mol. Cells, 37, 322-329.
Organisms: Rattus norvegicus
Natural substrates and products: ATP + N-acetyl-D-glucosamine -> ADP + N-acetyl-D-glucosamine 6-phosphate
KM: 0.13 mM for ATP (wild type enzyme, at pH 7.5 and 37°C); 0.15 mM for ATP (mutant enzyme C143S, at pH 7.5 and 37°C); 0.78 mM for N-acetyl-D-glucosamine (wild type enzyme, at pH 7.5 and 37°C); 0.86 mM for N-acetyl-D-glucosamine (mutant enzyme C143S, at pH 7.5 and 37°C); 1.17 mM for N-acetyl-D-glucosamine (mutant enzyme N36A, at pH 7.5 and 37°C); 1.59 mM for ATP (mutant enzyme N36A, at pH 7.5 and 37°C)
Function: physiological function (the small domain of the enzyme, and not its kinase activity, plays a critical role in the upregulation of dendritogenesis)
Source tissue: hippocampus
Variants: C143S (the mutant retains 75% of wild type enzymatic activity); D107A (inactive); N36A (the mutation reduces enzyme activity to 51% of the wild type)
Subunits: x * 40000, SDS-PAGE
Molecular weight: 40000 Da (x * 40000, SDS-PAGE)
Cloning: expressed in Escherichia coli BL21 (DE3)-pLysS cells
Purification: Ni-NTA column chromatography
Names used: GlcNAc kinase; N-acetyl-D-glucosamine kinase; NagK

Sharif, S.R.; Lee, H.; Islam, M.A.; Seog, D.H.; Moon, I.S. N-acetyl-D-glucosamine kinase is a component of nuclear speckles and paraspeckles (2015), Mol. Cells, 38, 402-408.
Organisms: Rattus norvegicus
Natural substrates and products: ATP + N-acetyl-D-glucosamine -> ADP + N-acetyl-D-glucosamine 6-phosphate
Localisation: dendrite; nuclear envelope; nuclear outer membrane (the enzyme surrounds the nucleus at the cytoplasmic face of the nuclear outer membrane); nucleoplasm
Source tissue: hippocampus
Names used: GlcNAc kinase; N-acetyl-D-glucosamine kinase; NagK

Islam, M.A.; Sharif, S.R.; Lee, H.; Moon, I.S. N-acetyl-D-glucosamine kinase promotes the axonal growth of developing neurons (2015), Mol. Cells, 38, 876-885.
Organisms: Homo sapiens
Natural substrates and products: ATP + N-acetyl-D-glucosamine -> ADP + N-acetyl-D-glucosamine 6-phosphate
Function: physiological function (the enzyme promotes the axonal growth of developing neurons)
Expression: up-regulated (the enzyme is highly expressed from the beginning of morphological differentiation of hippocampal neurons)
Source tissue: hippocampus
Names used: N-acetyl-D-glucosamine kinase; NagK

Flores, C.L.; Gancedo, C. The gene YALI0E20207g from Yarrowia lipolytica encodes an N-acetylglucosamine kinase implicated in the regulated expression of the genes from the N-acetylglucosamine assimilatory pathway (2015), PLoS ONE, 10, e0122135.
Organisms: Yarrowia lipolytica, Yarrowia lipolytica CJM936
Natural substrates and products: ATP + N-acetyl-D-glucosamine -> ADP + N-acetyl-D-glucosamine 6-phosphate (100% activity) [Yarrowia lipolytica, Yarrowia lipolytica CJM936]
Substrates and products: ATP + D-glucose -> ADP + D-glucose 6-phosphate (14% activity compared to N-acetyl-D-glucosamine) [Yarrowia lipolytica, Yarrowia lipolytica CJM936]; ATP + D-mannose -> ADP + D-mannose 6-phosphate (5% activity compared to N-acetyl-D-glucosamine) [Yarrowia lipolytica, Yarrowia lipolytica CJM936]; no activity with D-fructose [Yarrowia lipolytica, Yarrowia lipolytica CJM936]
KM: 0.5 mM for N-acetyl-D-glucosamine (at pH 7.5 and 30°C) [Yarrowia lipolytica]; 1 mM for ATP (at pH 7.5 and 30°C) [Yarrowia lipolytica]; 67 mM for D-mannose (at pH 7.5 and 30°C) [Yarrowia lipolytica]; 135 mM for D-glucose (at pH 7.5 and 30°C) [Yarrowia lipolytica]
Cloning: expressed in Escherichia coli Bl21(DE3) cells and in a Saccharomyces cerevisiae hxk1 hxk2 glk1 triple mutant [Yarrowia lipolytica]
Purification: glutathione Sepharose column chromatography, and gel filtration [Yarrowia lipolytica]
Names used: N-acetylglucosamine kinase [Yarrowia lipolytica]; NAG5 [Yarrowia lipolytica]; NAGA kinase [Yarrowia lipolytica]

Felice, M.R.; Gulati, M.; Giuffre, L.; Giosa, D.; Di Bella, L.M.; Criseo, G.; Nobile, C.J.; Romeo, O.; Scordino, F. Molecular characterization of the n-acetylglucosamine catabolic genes in Candida africana, a natural N-acetylglucosamine kinase (HXK1) mutant (2016), PLoS ONE, 11, e0147902.
Organisms: Candida africana, Candida africana CBS11016, Candida africana UPV/EHU 97135
Natural substrates and products: ATP + N-acetyl-D-glucosamine -> ADP + N-acetyl-D-glucosamine 6-phosphate [Candida africana, Candida africana CBS11016, Candida africana UPV/EHU 97135]
Names used: GlcNAc-kinase [Candida africana]; Hxk1 [Candida africana]; N-acetylglucosamine kinase [Candida africana]

Ripon, M.K.H.; Lee, H.; Dash, R.; Choi, H.J.; Oktaviani, D.F.; Moon, I.S.; Haque, M.N. N-acetyl-D-glucosamine kinase binds dynein light chain roadblock 1 and promotes protein aggregate clearance (2020), Cell Death Dis., 11, 619 .
Organisms: Mus musculus
Protein: Nagk (Q9QZ08)
Natural substrates and products: ATP + N-acetyl-D-glucosamine -> ADP + N-acetyl-D-glucosamine 6-phosphate
Function: physiological function (the enzyme promotes dynein functionality by interacting with dynein light chain roadblock type 1 and efficiently suppressing mutant huntingtin Q74 and alpha-synuclein A53T aggregation in mouse brain cells)
Source tissue: brain; cerebral cortical neuron
Variants: D107A (inactive)
Subunits: x * 37000, SDS-PAGE
Names used: N-acetyl-D-glucosamine kinase; NagK

Sharif, S.R.; Islam, A.; Moon, I.S. N-acetyl-D-glucosamine kinase interacts with dynein-Lis1-NudE1 complex and regulates cell division (2016), Mol. Cells, 39, 669-679 .
Organisms: Homo sapiens
Protein: NAGK (Q9UJ70)
Natural substrates and products: ATP + N-acetyl-D-glucosamine -> ADP + N-acetyl-D-glucosamine 6-phosphate
Function: malfunction (enzyme knockdown delays cell division); physiological function (enzyme-dynein interaction with the involvements of Lis1 and NudE1 plays an important role in prophase nuclear envelope breakdown and metaphase MT-KT attachment during eukaryotic cell division)
Localisation: kinetochore; nuclear envelope; spindle microtubule
Source tissue: HEK-293T cell
Names used: GlcNAc kinase; N-acetyl-D-glucosamine kinase; NagK